SynGO synapse annotation of Slc6a4
Organism: Mus musculus
Type: Gene Ontology causal activity model
Rationale: The 5-HT transporter (SERT) is an integral membrane protein that transports 5-HT into cells in a sodium and chloride-dependent manner. COS-1 cells were transfected to transiently express mouse SERT. Transport of radiolabelled [H3]5-HT into COS-1 cells (Fig.2a) is dependent on the extracellular sodium (Fig.3b) and chloride (Fig.2c) concentration. rule: NAS_MFCC-BP rationale: Protein has "serotonin transmembrane transporter activity" and is localized in the presynaptic membrane (show with high-resolution technique). The inference to term 'neurotransmitter uptake (GO:0001504)' is trivial and non-controversial. Pinf_CC: [P31652] SynGO ID 820 (PMID:10460242, EM). Experimental description: The mouse brain cDNA library, cloned in λZAP, was purchased from Stratagene.

Annotated activities:
1. activity of Slc6a4 [author statement without traceable support, cell-based assay, over expression analysis, transport assay: PMID 9037532]
   part of: neurotransmitter reuptake [PMID 9037532]

Gene products: Slc6a4